# Bcep1808_4966 regulon

Organism: Burkholderia phymatum STM815
Source: RegPrecise 3
Regulator type: Transcription factor
Size: 1 genes in 1 operons
Method: comparative genomics reconstruction; positions are relative to the first gene's start codon

Regulated operons:
- PF11142. Site: AACTGTCAGG-(8)-CTGCACAGTT-(7)-AACTGTTCAG-(0)-TACTGTGCAT at -119 (score 19.4). Genes: PF11142 (Bphy_0549): Protein of unknown function DUF2917.

Regulator family: GntR/MocR
Regulator locus tag: Bphy_0548
Regulog: Bcep1808_4966 - Burkholderia
